Metabolic network topology showing the distribution of fluxes in the central metabolism of M
The Ethylmalonyl-CoA Pathway Is Used in Place of the Glyoxylate Cycle by Methylobacterium extorquens AM1 during Growth on Acetate. Kathrin Schneider, et al. J Biol Chem. 2012 Jan 2;287(1):757-766. PMC3249130, FIGURE 2

Metabolic network topology showing the distribution of fluxes in the central metabolism of M. extorquens AM1 during growth on acetate. Net fluxes obtained from 13C labeling experiments are given in mmol·g−1 [CDW]·h−1, including standard deviation; exchange fluxes are given in parentheses. The arrows represent direction of fluxes; biomass exit fluxes are labeled in red. The dotted lines indicate an unidentifiable flux. OAA, oxaloacetate; 2-OG, 2-oxoglutarate; 2/3-PG, 2/3-phosphoglycerate; DHAP, dihydroxyacetone-phosphate; GAP, glycerinaldehyd-3-phosphate; C2-E/C3-E, C2/C3 fragments bound to holoenzyme.

Possible Homo sapiens genes, matched automatically to the figure's text: PAEP, RASA1
